# KLF11
Type: protein
Organism: Homo sapiens
Identifier: O14901
Protein name: Krueppel-like factor 11

Targets:
1. KLF11 up-regulates the activity of SIN3A by binding. PMID 11438660
2. KLF11 increases the expression of HBE1 by transcriptional regulation (indirect). PMID 10207080
3. KLF11 increases the expression of HBG1 by transcriptional regulation (indirect). PMID 10207080
4. KLF11 increases the expression of HBG2 by transcriptional regulation (indirect). PMID 10207080